Possible Homo sapiens genes, matched automatically to the figure's text: STAM, CISH, MYC, APP, CDKN2A, CASP3, BAX, BCL2
Possible Mus musculus genes, matched automatically to the figure's text: Stam, Cish, Myc, Od, App, Cdkn2a, Casp3, Stat3, Bax, Bcl2

Caption: (A) Schematic diagram of targeted CISH gene in the JAK-STAT signaling pathway for improving muscle injury by electroacupuncture stimulation of Zusanli (ST36). (B) Interaction network prediction of multiple proteins. Notes: The gene shown in green text box is up-regulated in (A).
Paper: Effect Mechanism of Electroacupuncture at ST36 on the Injured Extensor Digitorum Longus in the Jumping Rat Model Based on mRNA-Seq Analysis. Qianqian Liu, et al. Biomedicines. 2021 Dec;9(12):1849. PMC8698353, F5
Pathway figure: Effect Mechanism of Electroacupuncture at ST36 on the Injured Extensor Digitorum Longus in the Jumping Rat Model Based on mRNA-Seq Analysis
